Pathway figure: Sketch diagram describes pharmacology mechanism of isoliquiritigenin on periodontitis
Paper: Isoliquiritigenin Alleviates Periodontitis by Suppressing Inflammation via NF-κB Signaling Pathway of Immune Cell. Xiao Wang, et al. J Inflamm Res. 2025;18(NA). PMC12079120, F11
Possible Homo sapiens genes, matched automatically to the figure's text: IKBKB, IKBKG, CHUK, CD40, ARHGEF7, ASCC1, H3P40, RELA, SYT1, GORASP1, WNK1, TNF, IL1A, IL1B, IL6

Caption: Sketch diagram describes pharmacology mechanism of isoliquiritigenin on periodontitis. ISL has a great potential in curing periodontitis through its dual mechanisms of antibacterial activity and anti-inflammatory effects on immune cells. NF-κB signaling pathway is great important, which is inhibited by ISL targeting to protein, IKKB, in immune cell of periodontitis
